benzimidazolone
Homo sapiens, Comparative Toxicogenomics Database, MeSH C014353

Interactions in context:
- benzimidazolone analog binds to and results in decreased activity of NPY5R protein (PMID 10937714)
- benzimidazolone analog binds to and results in decreased activity of PGR protein (PMID 15978807)
